cacnb4a (ZFIN:ZDB-GENE-080320-2)
GO-CAM causal activity model. Organism: Danio rerio.

Annotated activities:
- cacnb4a acts causally upstream of or within epiboly involved in gastrulation with mouth forming second [PMID 18172207]